GABA (made or released through SLC6A8+GAD1)
Organism: Homo sapiens

Receptors in cell-cell communication lists:
- GABBR1 (Gamma-aminobutyric acid type B receptor subunit 1): listed by CellPhoneDB v5; Signaling by GABA; ligand-receptor
- GABBR2 (Gamma-aminobutyric acid type B receptor subunit 2): listed by CellPhoneDB v5; Signaling by GABA; ligand-receptor
- GABRA1+GABRB2: listed by CellPhoneDB v5; Signaling by GABA; ligand-receptor
- GABRA1+GABRB2+GABRD: listed by CellPhoneDB v5; Signaling by GABA; ligand-receptor
- GABRA1+GABRB2+GABRG2: listed by CellPhoneDB v5; Signaling by GABA; ligand-receptor
- GABRA1+GABRB3: listed by CellPhoneDB v5; Signaling by GABA; ligand-receptor
- GABRA1+GABRB3+GABRG2: listed by CellPhoneDB v5; Signaling by GABA; ligand-receptor
- GABRA2+GABRB3+GABRG2: listed by CellPhoneDB v5; Signaling by GABA; ligand-receptor
- GABRA3+GABRB3+GABRE: listed by CellPhoneDB v5; Signaling by GABA; ligand-receptor
- GABRA3+GABRB3+GABRG2: listed by CellPhoneDB v5; Signaling by GABA; ligand-receptor
- GABRA3+GABRB3+GABRQ: listed by CellPhoneDB v5; Signaling by GABA; ligand-receptor
- GABRA4+GABRB2+GABRD: listed by CellPhoneDB v5; Signaling by GABA; ligand-receptor
- GABRA4+GABRB3+GABRD: listed by CellPhoneDB v5; Signaling by GABA; ligand-receptor
- GABRA4+GABRB3+GABRG2: listed by CellPhoneDB v5; Signaling by GABA; ligand-receptor
- GABRA5+GABRB3+GABRG2: listed by CellPhoneDB v5; Signaling by GABA; ligand-receptor
- GABRA6+GABRB3+GABRD: listed by CellPhoneDB v5; Signaling by GABA; ligand-receptor
- GABRA6+GABRB3+GABRG2: listed by CellPhoneDB v5; Signaling by GABA; ligand-receptor